PIGA (phosphatidylinositol glycan anchor biosynthesis, class A)
Signalling relations curated in SPIKE. Organism: Homo sapiens.

- Interacts with: PIGC (IP) [PMID 16189514]; PIGH (IP) [PMID 16189514]; PIGQ (IP) [PMID 16189514]